iE2348C_1286: genome-scale metabolic model of Escherichia coli O127:H6 str. E2348/69
A model in the BiGG Models knowledgebase.

The model has 2703 reactions, 1919 metabolites and 1286 genes. Metabolites by compartment: cytosol 1062, periplasm 472, extracellular space 385.

Subsystems (reactions, genes):
- Extracellular exchange: 384, 0
- Transport, Inner Membrane: 320, 222
- Transport, Outer Membrane Porin: 271, 6
- Glycerophospholipid Metabolism: 246, 24
- Cofactor and Prosthetic Group Biosynthesis: 226, 179
- Alternate Carbon Metabolism: 164, 146
- Nucleotide Salvage Pathway: 139, 76
- Cell Envelope Biosynthesis: 131, 47
- Inorganic Ion Transport and Metabolism: 116, 75
- Lipopolysaccharide Biosynthesis / Recycling: 61, 47
- Membrane Lipid Metabolism: 52, 15
- Oxidative Phosphorylation: 49, 92
- Transport, Outer Membrane: 46, 24
- Arginine and Proline Metabolism: 41, 39
- Murein Recycling: 37, 28
- Unassigned: 27, 33
- Purine and Pyrimidine Biosynthesis: 26, 22
- Tyrosine, Tryptophan, and Phenylalanine Metabolism: 23, 24
- tRNA Charging: 22, 23
- Glycolysis/Gluconeogenesis: 22, 31
- Threonine and Lysine Metabolism: 19, 19
- Transport Outer Membrane Porin: 19, 5
- Reactions with no subsystem: 17, 26
- Valine, Leucine, and Isoleucine Metabolism: 16, 15
- Murein Biosynthesis: 15, 10
- Transport: 15, 14
- Cysteine Metabolism: 14, 25
- Citric Acid Cycle: 14, 21
- Methionine Metabolism: 14, 13
- Glycine and Serine Metabolism: 13, 13
- Pentose Phosphate Pathway: 12, 13
- Pyruvate Metabolism: 11, 27
- Alanine and Aspartate Metabolism: 10, 13
- Histidine Metabolism: 10, 9
- Methylglyoxal Metabolism: 9, 8
- Folate Metabolism: 9, 10
- Transport; Inner Membrane: 9, 1
- Nitrogen Metabolism: 8, 13
- Anaplerotic Reactions: 8, 10
- Intracellular demand: 7, 0
- Transport Inner Membrane: 6, 3
- Glutamate Metabolism: 5, 8
- Biomass and maintenance functions: 4, 1
- Glyoxylate Metabolism: 4, 4
- Lipopolysaccharide Biosynthesis Recycling: 4, 7
- Pentose and Glucuronate Interconversions: 4, 3
- Alternate Carbon source: 4, 6
- Exchange: 3, 3
- Lysine Metabolism: 3, 3
- 1 2 Propanediol Catabolism: 2, 2
- penicillin breakdown: 2, 4
- Histidine metabolism: 1, 0
- Transport Outer Membrane: 1, 5
- Translation: 1, 1
- Tryptophan metabolism: 1, 1
- purine metabolism: 1, 1
- Glutamate metabolism: 1, 2
- Tranpsort, Inner Membrane: 1, 1
- Glycerolipid Metabolism: 1, 3
- Benzoate degradation: 1, 1
- Aromatic Acid Breakdown: 1, 4

Biomass reaction E. coli biomass objective function (iJO1366) - WT - with 53.95 GAM estimate: 0.000223 10-Formyltetrahydrofolate [cytosol] + 0.000223 2-Demethylmenaquinol 8 [cytosol] + 2.5e-05 [2Fe-2S] iron-sulfur cluster [cytosol] + 0.000248 [4Fe-4S] iron-sulfur cluster [cytosol] + 0.000223 5-Methyltetrahydrofolate [cytosol] + 0.000279 Acetyl-CoA [cytosol] + 0.000223 Adenosylcobalamin [cytosol] + 0.499149 L-Alanine [cytosol] + 0.000223 S-Adenosyl-L-methionine [cytosol] + 0.28742 L-Arginine [cytosol] + 0.234232 L-Asparagine [cytosol] + 0.234232 L-Aspartate [cytosol] + 54.12 ATP [cytosol] + 0.000116 Bis-molybdopterin guanine dinucleotide [cytosol] + 2e-06 Biotin [cytosol] + 0.004952 Calcium [cytosol] + 0.000223 Chorismate [cytosol] + 0.004952 Chloride [cytosol] + 0.002944 Cardiolipin (tetrahexadecanoyl, n-C16:0) [periplasm] + 0.00229 Cardiolipin (tetrahexadec-9-enoyl, n-C16:1) [periplasm] + 0.00118 Cardiolipin (tetraoctadec-11-enoyl, n-C18:1) [periplasm] + 0.000168 Coenzyme A [cytosol] + 2.4e-05 Co2+ [cytosol] + 0.008151 Core oligosaccharide lipid A [extracellular space] + 0.129799 CTP [cytosol] + 0.000674 Copper [cytosol] + 0.088988 L-Cysteine [cytosol] + 0.024805 DATP [cytosol] + 0.025612 DCTP [cytosol] + 0.025612 DGTP [cytosol] + 0.024805 DTTP [cytosol] + 0.000223 Enterochelin [cytosol] + 0.000223 Flavin adenine dinucleotide oxidized [cytosol] + 0.006388 Fe2+ [cytosol] + 0.007428 Iron (Fe3+) [cytosol] + 0.255712 L-Glutamine [cytosol] + 0.255712 L-Glutamate [cytosol] + 0.595297 Glycine [cytosol] + 0.154187 Glycogen [cytosol] + 0.000223 Reduced glutathione [cytosol] + 0.209121 GTP [cytosol] + 48.7529 H2O [cytosol] + 0.000223 Heme O [cytosol] + 0.092056 L-Histidine [cytosol] + 0.282306 L-Isoleucine [cytosol] + 0.18569 Potassium [cytosol] + 0.437778 L-Leucine [cytosol] + 3e-06 Lipoate (protein bound) [cytosol] + 0.333448 L-Lysine [cytosol] + 3.1e-05 Malonyl CoA [cytosol] + 0.149336 L-Methionine [cytosol] + 0.008253 Magnesium [cytosol] + 0.000223 5,10-Methylenetetrahydrofolate [cytosol] + 0.000658 Manganese [cytosol] + 7e-06 Molybdate [cytosol] + 7e-06 Molybdopterin cytosine dinucleotide [cytosol] + 7e-06 Molybdopterin guanine dinucleotide [cytosol] + 0.000223 Menaquinol 8 [cytosol] + 0.001345 Two linked disacharide tripeptide murein units (uncrosslinked, middle of chain) [periplasm] + 0.000605 Two disacharide linked murein units, tripeptide crosslinked tetrapeptide (A2pm->D-ala) (middle of chain) [periplasm] + 0.005381 Two linked disacharide tetrapeptide murein units (uncrosslinked, middle of chain) [periplasm] + 0.005448 Two disacharide linked murein units, tetrapeptide corsslinked tetrapeptide (A2pm->D-ala) (middle of chain) [periplasm] + 0.000673 Three disacharide linked murein units (tetrapeptide crosslinked tetrapeptide (A2pm->D-ala) & tetrapeptide corsslinked tetrapeptide (A2pm->D-ala)) (middle of chain) [periplasm] + 0.001787 Nicotinamide adenine dinucleotide [cytosol] + 4.5e-05 Nicotinamide adenine dinucleotide - reduced [cytosol] + 0.000112 Nicotinamide adenine dinucleotide phosphate [cytosol] + 0.000335 Nicotinamide adenine dinucleotide phosphate - reduced [cytosol] + 0.012379 Ammonium [cytosol] + 0.000307 Nickel [cytosol] + 0.012366 Phosphatidylethanolamine (dihexadecanoyl, n-C16:0) [cytosol] + 0.031798 Phosphatidylethanolamine (dihexadecanoyl, n-C16:0) [periplasm] + 0.009618 Phosphatidylethanolamine (dihexadec-9enoyl, n-C16:1) [cytosol] + 0.024732 Phosphatidylethanolamine (dihexadec-9enoyl, n-C16:1) [periplasm] + 0.004957 Phosphatidylethanolamine (dioctadec-11-enoyl, n-C18:1) [cytosol] + 0.012747 Phosphatidylethanolamine (dioctadec-11-enoyl, n-C18:1) [periplasm] + 0.005707 Phosphatidylglycerol (dihexadecanoyl, n-C16:0) [cytosol] + 0.004892 Phosphatidylglycerol (dihexadecanoyl, n-C16:0) [periplasm] + 0.004439 Phosphatidylglycerol (dihexadec-9-enoyl, n-C16:1) [cytosol] + 0.003805 Phosphatidylglycerol (dihexadec-9-enoyl, n-C16:1) [periplasm] + 0.002288 Phosphatidylglycerol (dioctadec-11-enoyl, n-C18:1) [cytosol] + 0.001961 Phosphatidylglycerol (dioctadec-11-enoyl, n-C18:1) [periplasm] + 0.180021 L-Phenylalanine [cytosol] + 0.000223 Protoheme [cytosol] + 0.214798 L-Proline [cytosol] + 0.03327 Putrescine [cytosol] + 0.000223 Pyridoxal 5'-phosphate [cytosol] + 0.000223 Ubiquinol-8 [cytosol] + 0.000223 Riboflavin [cytosol] + 0.209684 L-Serine [cytosol] + 0.000223 Siroheme [cytosol] + 0.004126 Sulfate [cytosol] + 0.006744 Spermidine [cytosol] + 9.8e-05 Succinyl-CoA [cytosol] + 0.000223 5,6,7,8-Tetrahydrofolate [cytosol] + 0.000223 Thiamine diphosphate [cytosol] + 0.246506 L-Threonine [cytosol] + 0.055234 L-Tryptophan [cytosol] + 0.133993 L-Tyrosine [cytosol] + 5.5e-05 Undecaprenyl diphosphate [cytosol] + 0.140101 UTP [cytosol] + 0.411184 L-Valine [cytosol] + 0.000324 Zinc [cytosol] => 53.95 ADP [cytosol] + 53.95 H+ [cytosol] + 53.9459 Phosphate [cytosol] + 0.749831 Diphosphate [cytosol]

Biomass reaction E. coli biomass objective function (iJO1366) - core - with 53.95 GAM estimate: 0.000223 10-Formyltetrahydrofolate [cytosol] + 2.6e-05 [2Fe-2S] iron-sulfur cluster [cytosol] + 0.000223 2-Octaprenyl-6-hydroxyphenol [cytosol] + 0.00026 [4Fe-4S] iron-sulfur cluster [cytosol] + 0.513689 L-Alanine [cytosol] + 0.000223 S-Adenosyl-L-methionine [cytosol] + 0.295792 L-Arginine [cytosol] + 0.241055 L-Asparagine [cytosol] + 0.241055 L-Aspartate [cytosol] + 54.1248 ATP [cytosol] + 0.000122 Bis-molybdopterin guanine dinucleotide [cytosol] + 2e-06 Biotin [cytosol] + 0.005205 Calcium [cytosol] + 0.005205 Chloride [cytosol] + 0.000576 Coenzyme A [cytosol] + 2.5e-05 Co2+ [cytosol] + 0.133508 CTP [cytosol] + 0.000709 Copper [cytosol] + 0.09158 L-Cysteine [cytosol] + 0.026166 DATP [cytosol] + 0.027017 DCTP [cytosol] + 0.027017 DGTP [cytosol] + 0.026166 DTTP [cytosol] + 0.000223 Flavin adenine dinucleotide oxidized [cytosol] + 0.006715 Fe2+ [cytosol] + 0.007808 Iron (Fe3+) [cytosol] + 0.26316 L-Glutamine [cytosol] + 0.26316 L-Glutamate [cytosol] + 0.612638 Glycine [cytosol] + 0.215096 GTP [cytosol] + 48.6015 H2O [cytosol] + 0.094738 L-Histidine [cytosol] + 0.290529 L-Isoleucine [cytosol] + 0.195193 Potassium [cytosol] + 0.019456 KDO(2)-lipid IV(A) [extracellular space] + 0.450531 L-Leucine [cytosol] + 0.343161 L-Lysine [cytosol] + 0.153686 L-Methionine [cytosol] + 0.008675 Magnesium [cytosol] + 0.000223 5,10-Methylenetetrahydrofolate [cytosol] + 0.000691 Manganese [cytosol] + 7e-06 Molybdate [cytosol] + 0.013894 Two disacharide linked murein units, pentapeptide crosslinked tetrapeptide (A2pm->D-ala) (middle of chain) [periplasm] + 0.001831 Nicotinamide adenine dinucleotide [cytosol] + 0.000447 Nicotinamide adenine dinucleotide phosphate [cytosol] + 0.013013 Ammonium [cytosol] + 0.000323 Nickel [cytosol] + 0.017868 Phosphatidylethanolamine (dihexadecanoyl, n-C16:0) [cytosol] + 0.045946 Phosphatidylethanolamine (dihexadecanoyl, n-C16:0) [periplasm] + 0.054154 Phosphatidylethanolamine (dihexadec-9enoyl, n-C16:1) [cytosol] + 0.02106 Phosphatidylethanolamine (dihexadec-9enoyl, n-C16:1) [periplasm] + 0.185265 L-Phenylalanine [cytosol] + 0.000223 Protoheme [cytosol] + 0.221055 L-Proline [cytosol] + 0.000223 Pyridoxal 5'-phosphate [cytosol] + 0.000223 Riboflavin [cytosol] + 0.215792 L-Serine [cytosol] + 0.000223 Siroheme [cytosol] + 0.004338 Sulfate [cytosol] + 0.000223 5,6,7,8-Tetrahydrofolate [cytosol] + 0.000223 Thiamine diphosphate [cytosol] + 0.253687 L-Threonine [cytosol] + 0.056843 L-Tryptophan [cytosol] + 0.137896 L-Tyrosine [cytosol] + 5.5e-05 Undecaprenyl diphosphate [cytosol] + 0.144104 UTP [cytosol] + 0.423162 L-Valine [cytosol] + 0.000341 Zinc [cytosol] => 53.95 ADP [cytosol] + 53.95 H+ [cytosol] + 53.9457 Phosphate [cytosol] + 0.773903 Diphosphate [cytosol]